MNXR202255: reaction in the MetaNetX namespace

Reaction: oxalate (MNXM291) [side 1] + glyoxylate (MNXM69) [side 2] = oxalate (MNXM291) [side 2] + glyoxylate (MNXM69) [side 1]
Mass and charge balanced. Transport between compartments.

The same reaction in each source database:
- Rhea 75291: oxalate(out) + glyoxylate(in) = oxalate(in) + glyoxylate(out)
